Transport (part 3 of 10)

ModelSEED model template for human. Each reaction is followed by the functional roles that bring it into a model.

2 H+ [outside] + Malonate [outside] <=> 2 H+ [inside] + Malonate [inside] (rxn12569; gapfilling)
H+ [outside] + N-Acetylmethionine [outside] <=> H+ [inside] + N-Acetylmethionine [inside] (rxn12570; gapfilling)
H+ [outside] + Quinate [outside] <=> H+ [inside] + Quinate [inside] (rxn12571; gapfilling)
2 H+ [outside] + Citraconate [outside] <=> 2 H+ [inside] + Citraconate [inside] (rxn12572; gapfilling)
H+ [outside] + Epsilcapramine [outside] <=> H+ [inside] + Epsilcapramine [inside] (rxn12573; gapfilling)
H+ [outside] + D-Arabinose [outside] <=> H+ [inside] + D-Arabinose [inside] (rxn12574; gapfilling)
H+ [outside] + D-glucose-6-phosphate [outside] <=> H+ [inside] + D-glucose-6-phosphate [inside] (rxn12575; gapfilling)
H+ [outside] + gly-pro-L [outside] <=> H+ [inside] + gly-pro-L [inside] (rxn12576; gapfilling)
H+ [outside] + Lipoamide [outside] <=> H+ [inside] + Lipoamide [inside] (rxn12577; gapfilling)
H+ [outside] + Ursin [outside] <=> H+ [inside] + Ursin [inside] (rxn12578; gapfilling)
H+ [outside] + Thyminose [outside] <=> H+ [inside] + Thyminose [inside] (rxn12579; gapfilling)
H+ [outside] + Phosphotyrosine [outside] <=> H+ [inside] + Phosphotyrosine [inside] (rxn12580; gapfilling)
H+ [outside] + Mannan [outside] <=> H+ [inside] + Mannan [inside] (rxn12581; gapfilling)
H+ [outside] + Glucose-1-phosphate [outside] <=> H+ [inside] + Glucose-1-phosphate [inside] (rxn12582; gapfilling)
H+ [outside] + Dulcose [outside] <=> H+ [inside] + Dulcose [inside] (rxn12583; gapfilling)
H+ [outside] + Sulfanilic acid [outside] <=> H+ [inside] + Sulfanilic acid [inside] (rxn12584; gapfilling)
H+ [outside] + 2-Hydroxybutyrate [outside] <=> H+ [inside] + 2-Hydroxybutyrate [inside] (rxn12585; gapfilling)
H+ [inside] + Octopamine [outside] <=> H+ [outside] + Octopamine [inside] (rxn12586; gapfilling)
H+ [outside] + D-Mannitol [outside] <=> H+ [inside] + D-Mannitol [inside] (rxn12587; gapfilling)
H+ [outside] + tricarballylate [outside] <=> H+ [inside] + tricarballylate [inside] (rxn12588; gapfilling)
H+ [outside] + SALC [outside] <=> H+ [inside] + SALC [inside] (rxn12589; gapfilling)
H+ [outside] + trans-4-Hydroxy-L-proline [outside] <=> H+ [inside] + trans-4-Hydroxy-L-proline [inside] (rxn12590; gapfilling)
2 H+ [outside] + Tartrate [outside] <=> 2 H+ [inside] + Tartrate [inside] (rxn12591; gapfilling)
H+ [outside] + methanesulfonate [outside] <=> H+ [inside] + methanesulfonate [inside] (rxn12592; gapfilling)
H+ [outside] + Laminarin [outside] <=> H+ [inside] + Laminarin [inside] (rxn12593; gapfilling)
2 H+ [outside] + Ala-His [outside] <=> 2 H+ [inside] + Ala-His [inside] (rxn12594; gapfilling)
H+ [outside] + Tween 20 [outside] <=> H+ [inside] + Tween 20 [inside] (rxn12595; gapfilling)
2 H+ [inside] + Agmatine [outside] <=> 2 H+ [outside] + Agmatine [inside] (rxn12597; gapfilling)
H+ [outside] + CELB [outside] <=> H+ [inside] + CELB [inside] (rxn12598; gapfilling)
2 H+ [outside] + Mucic acid [outside] <=> 2 H+ [inside] + Mucic acid [inside] (rxn12599; gapfilling)
H+ [outside] + gly-glu-L [outside] <=> H+ [inside] + gly-glu-L [inside] (rxn12600; gapfilling)
H+ [outside] + L-Cysteate [outside] <=> H+ [inside] + L-Cysteate [inside] (rxn12602; gapfilling)
H+ [outside] + L-Methionine S-oxide [outside] <=> H+ [inside] + L-Methionine S-oxide [inside] (rxn12603; gapfilling)
H+ [outside] + Urocanate [outside] <=> H+ [inside] + Urocanate [inside] (rxn12604; gapfilling)
H+ [outside] + 1,2-Propanediol [outside] <=> H+ [inside] + 1,2-Propanediol [inside] (rxn12606; gapfilling)
H+ [inside] + Isobutylamine [outside] <=> H+ [outside] + Isobutylamine [inside] (rxn12607; gapfilling)
H+ [outside] + gly-asp-L [outside] <=> H+ [inside] + gly-asp-L [inside] (rxn12608; gapfilling)
H+ [outside] + Thiourea [outside] <=> H+ [inside] + Thiourea [inside] (rxn12609; gapfilling)
H+ [outside] + Glycerol 2-phosphate [outside] <=> H+ [inside] + Glycerol 2-phosphate [inside] (rxn12610; gapfilling)
2 H+ [outside] + N-Acetyl-L-glutamate [outside] <=> 2 H+ [inside] + N-Acetyl-L-glutamate [inside] (rxn12612; gapfilling)
H+ [outside] + D-Cysteine [outside] <=> H+ [inside] + D-Cysteine [inside] (rxn12613; gapfilling)
2 H+ [outside] + Oxalate [outside] <=> 2 H+ [inside] + Oxalate [inside] (rxn12615; gapfilling)
H+ [outside] + ala-L-Thr-L [outside] <=> H+ [inside] + ala-L-Thr-L [inside] (rxn12616; gapfilling)
H+ [outside] + D-Glucosamine phosphate [outside] <=> H+ [inside] + D-Glucosamine phosphate [inside] (rxn12617; gapfilling)
H+ [outside] + Phycite [outside] <=> H+ [inside] + Phycite [inside] (rxn12618; gapfilling)
H+ [outside] + Melezitose [outside] <=> H+ [inside] + Melezitose [inside] (rxn12619; gapfilling)
H+ [outside] + L-Xylose [outside] <=> H+ [inside] + L-Xylose [inside] (rxn12620; gapfilling)
H+ [inside] + Cysteamine [outside] <=> H+ [outside] + Cysteamine [inside] (rxn12622; gapfilling)
H+ [outside] + L-Lyxitol [outside] <=> H+ [inside] + L-Lyxitol [inside] (rxn12623; gapfilling)
H+ [outside] + L-Sorbose [outside] <=> H+ [inside] + L-Sorbose [inside] (rxn12624; gapfilling)
H+ [inside] + L-alanylglycine [outside] <=> H+ [outside] + L-alanylglycine [inside] (rxn12625; gapfilling)
H+ [outside] + Glycogen [outside] <=> H+ [inside] + Glycogen [inside] (rxn12627; gapfilling)
H+ [outside] + ala-L-asp-L [outside] <=> H+ [inside] + ala-L-asp-L [inside] (rxn12628; gapfilling)
H+ [outside] + (S)-2-Aminobutanoate [outside] <=> H+ [inside] + (S)-2-Aminobutanoate [inside] (rxn12629; gapfilling)
H+ [outside] + N-Acetyl-D-glucosamine [outside] <=> H+ [inside] + N-Acetyl-D-glucosamine [inside] (rxn12630; gapfilling)
Acyl-CoA [outside] <=> Acyl-CoA [inside] (rxn12632; gapfilling)
dATP [outside] <=> dATP [inside] (rxn12647; gapfilling)
dGTP [outside] <=> dGTP [inside] (rxn12648; gapfilling)
Menaquinone 7 [outside] <=> Menaquinone 7 [inside] (rxn12664; gapfilling)
NADH [inside] + 3 H+ [inside] + Menaquinone 7 [inside] <=> NAD [inside] + 2 H+ [outside] + mql7 [inside] (rxn12665; gapfilling)
Pyridoxal [outside] <=> Pyridoxal [inside] (rxn12666; gapfilling)
2-Dehydro-D-gluconate [inside] <=> 2-Dehydro-D-gluconate [outside] (rxn12784; gapfilling)
H2CO3 [outside] + Na+ [outside] <=> H2CO3 [inside] + Na+ [inside] (rxn12800; gapfilling)
Sulfate [outside] + 2 Na+ [outside] <=> Sulfate [inside] + 2 Na+ [inside] (rxn12811; gapfilling)
Lanosterol [outside] <=> Lanosterol [inside] (rxn12860; gapfilling)
4,4-dimethylzymosterol [outside] <=> 4,4-dimethylzymosterol [inside] (rxn12861; gapfilling)
Fecosterol [outside] <=> Fecosterol [inside] (rxn12862; gapfilling)
Episterol [outside] <=> Episterol [inside] (rxn12863; gapfilling)
H+ [outside] + Oligopeptide [outside] <=> H+ [inside] + Oligopeptide [inside] (rxn13074; gapfilling)
Pyridoxol [outside] <=> Pyridoxol [inside] (rxn13097; gapfilling)
Sorbose [outside] <=> Sorbose [inside] (rxn13125; gapfilling)
H+ [outside] + beta-D-Fucose [outside] <=> H+ [inside] + beta-D-Fucose [inside] (rxn13126; gapfilling)
H+ [outside] + D-Gulitol [outside] <=> H+ [inside] + D-Gulitol [inside] (rxn13127; gapfilling)
H+ [outside] + Glucosamine [outside] <=> H+ [inside] + Glucosamine [inside] (rxn13128; gapfilling)
H+ [outside] + D-Rhamnose [outside] <=> H+ [inside] + D-Rhamnose [inside] (rxn13129; gapfilling)
2-methylbutyl acetate [inside] <=> 2-methylbutyl acetate [outside] (rxn13188; gapfilling)
2-Methylbutanal [inside] <=> 2-Methylbutanal [outside] (rxn13189; gapfilling)
2-methyl-1-butanol [inside] <=> 2-methyl-1-butanol [outside] (rxn13191; gapfilling)
2-methylpropanal [inside] <=> 2-methylpropanal [outside] (rxn13193; gapfilling)
2-phenylethanol [outside] <=> 2-phenylethanol [inside] (rxn13196; gapfilling)
3-Methylbutanal [inside] <=> 3-Methylbutanal [outside] (rxn13201; gapfilling)
Acetic ester [inside] <=> Acetic ester [outside] (rxn13214; gapfilling)
Isoamyl acetate [inside] <=> Isoamyl acetate [outside] (rxn13315; gapfilling)
Isoamyl alcohol [inside] <=> Isoamyl alcohol [outside] (rxn13316; gapfilling)
isobutyl acetate [inside] <=> isobutyl acetate [outside] (rxn13318; gapfilling)
Isobutyl alcohol [inside] <=> Isobutyl alcohol [outside] (rxn13319; gapfilling)
Tryptophol [inside] <=> Tryptophol [outside] (rxn13324; gapfilling)
N,N-bisformyl-dityrosine [inside] <=> N,N-bisformyl-dityrosine [outside] (rxn13362; gapfilling)
Oxaloacetate [inside] <=> Oxaloacetate [outside] (rxn13365; gapfilling)
octadecadienoate (n-C18:2) [outside] <=> octadecadienoate (n-C18:2) [inside] (rxn13366; gapfilling)
Phenethyl acetate [inside] <=> Phenethyl acetate [outside] (rxn13377; gapfilling)
H+ [inside] + Putrescine [outside] <=> H+ [outside] + Putrescine [inside] (rxn13392; gapfilling)
H+ [inside] + Spermine [outside] <=> H+ [outside] + Spermine [inside] (rxn13398; gapfilling)
H+ [outside] + heptadecanoate (C17:0) [outside] <=> H+ [inside] + heptadecanoate (C17:0) [inside] (rxn13478; gapfilling)
D-Alanine [outside] + Na+ [outside] <=> D-Alanine [inside] + Na+ [inside] (rxn13660; gapfilling)
H+ [outside] + chromate [outside] <=> H+ [inside] + chromate [inside] (rxn13686; gapfilling)
H2O2 [inside] + 2 Cytochrome c2+ [outside] <=> 2 H2O [inside] + 2 Cytochrome c3+ [outside] (rxn13687; gapfilling)
0.5 O2 [inside] + 2 H+ [inside] + 2 Cytochrome c2+ [inside] <=> H2O [inside] + 2 H+ [outside] + 2 Cytochrome c3+ [inside] (rxn13688; gapfilling)
4 H+ [inside] + 2 Cytochrome c3+ [inside] + Ubiquinol-8 [inside] <=> 4 H+ [outside] + 2 Cytochrome c2+ [inside] + Ubiquinone-8 [inside] (rxn13689; gapfilling)
DMSO [inside] + mql7 [outside] <=> H2O [inside] + Methyl sulfide [inside] + Menaquinone 7 [outside] (rxn13692; gapfilling)
DMSO [inside] + methymenaquinol 7 [outside] <=> H2O [inside] + Methyl sulfide [inside] + methylmenaquinone 7 [outside] (rxn13693; gapfilling)
Formate [inside] + 2 H+ [outside] + methylmenaquinone 7 [outside] <=> CO2 [inside] + H+ [inside] + methymenaquinol 7 [outside] (rxn13700; gapfilling)
Formate [inside] + 2 H+ [outside] + Menaquinone 7 [outside] <=> CO2 [inside] + H+ [inside] + mql7 [outside] (rxn13701; gapfilling)
2 Fe+3 [inside] + mql7 [outside] <=> 2 H+ [inside] + 2 Fe+2 [inside] + Menaquinone 7 [outside] (rxn13702; gapfilling)
2 Fe+3 [inside] + methymenaquinol 7 [outside] <=> 2 H+ [inside] + 2 Fe+2 [inside] + methylmenaquinone 7 [outside] (rxn13703; gapfilling)
Fumarate [inside] + mql7 [outside] <=> Succinate [inside] + Menaquinone 7 [outside] (rxn13706; gapfilling)
Fumarate [inside] + methymenaquinol 7 [outside] <=> Succinate [inside] + methylmenaquinone 7 [outside] (rxn13707; gapfilling)
Formamide [inside] <=> Formamide [outside] (rxn13708; gapfilling)
Menaquinone 7 [inside] + H2 [outside] <=> mql7 [inside] (rxn13715; gapfilling)
H2 [inside] + methylmenaquinone 7 [outside] <=> methymenaquinol 7 [outside] (rxn13716; gapfilling)
H+ [outside] + Mg [inside] <=> H+ [inside] + Mg [outside] (rxn13722; gapfilling)
2 H+ [inside] + mql7 [outside] + Manganese(IV) oxide [inside] <=> 2 H2O [inside] + Mn2+ [inside] + Menaquinone 7 [outside] (rxn13723; gapfilling)
2 H+ [inside] + methymenaquinol 7 [outside] + Manganese(IV) oxide [inside] <=> 2 H2O [inside] + Mn2+ [inside] + methylmenaquinone 7 [outside] (rxn13724; gapfilling)
NADH [inside] + 5 H+ [inside] + Ubiquinone-8 [inside] <=> NAD [inside] + 4 H+ [outside] + Ubiquinol-8 [inside] (rxn13726; gapfilling)
NADH [inside] + 5 H+ [inside] + Menaquinone 7 [inside] <=> NAD [inside] + 4 H+ [outside] + mql7 [inside] (rxn13727; gapfilling)
NADH [inside] + 5 H+ [inside] + methylmenaquinone 7 [inside] <=> NAD [inside] + 4 H+ [outside] + methymenaquinol 7 [inside] (rxn13729; gapfilling)
H+ [inside] + Nitrate [inside] + mql7 [outside] <=> H2O [inside] + Nitrite [inside] + Menaquinone 7 [outside] (rxn13732; gapfilling)
H+ [inside] + Nitrate [inside] + methymenaquinol 7 [outside] <=> H2O [inside] + Nitrite [inside] + methylmenaquinone 7 [outside] (rxn13733; gapfilling)
H+ [inside] + Nitrite [inside] + 3 methymenaquinol 7 [outside] <=> 2 H2O [inside] + NH3 [inside] + 3 methylmenaquinone 7 [outside] (rxn13734; gapfilling)
H+ [inside] + Nitrite [inside] + 3 mql7 [outside] <=> 2 H2O [inside] + NH3 [inside] + 3 Menaquinone 7 [outside] (rxn13735; gapfilling)
Sulfite [inside] + 3 methymenaquinol 7 [outside] <=> 3 H2O [inside] + H2S [inside] + 3 methylmenaquinone 7 [outside] (rxn13746; gapfilling)
H+ [inside] + (CH3)3NO [inside] + Ubiquinol-8 [outside] <=> H2O [inside] + (CH3)3N [inside] + Ubiquinone-8 [outside] (rxn13748; gapfilling)
Tetrathionate [inside] + methymenaquinol 7 [outside] <=> 2 H2S2O3 [inside] + methylmenaquinone 7 [outside] (rxn13752; gapfilling)
NADH [inside] + H+ [inside] + 2 Na+ [inside] + Ubiquinone-8 [inside] <=> NAD [inside] + 2 Na+ [outside] + Ubiquinol-8 [inside] (rxn13753; gapfilling)
H+ [outside] + Arsenate [outside] <=> H+ [inside] + Arsenate [inside] (rxn13759; gapfilling)
Isoprene [outside] <=> Isoprene [inside] (rxn13765; gapfilling)
S-Ribosylhomocysteine [inside] <=> S-Ribosylhomocysteine [outside] (rxn13778; gapfilling)
3-4-dihydroxy-2-butanone4-phosphate [inside] <=> 3-4-dihydroxy-2-butanone4-phosphate [outside] (rxn13779; gapfilling)
2 H+ [outside] + Dephospho-CoA [outside] <=> 2 H+ [inside] + Dephospho-CoA [inside] (rxn13781; gapfilling)
NADP [inside] + GLCN [outside] <=> NADPH [inside] + H+ [inside] + 2-Dehydro-D-gluconate [outside] (rxn13790; gapfilling)
H2O [inside] + ATP [inside] + GABA [outside] <=> ADP [inside] + Phosphate [inside] + H+ [inside] + GABA [inside] (rxn13794; gapfilling)
5-Methylthioadenosine [inside] <=> 5-Methylthioadenosine [outside] (rxn13799; gapfilling)
L-Ascorbate [outside] + H+ [outside] <=> L-Ascorbate [inside] + H+ [inside] (rxn13811; gapfilling)
5'-Deoxyadenosine [inside] <=> 5'-Deoxyadenosine [outside] (rxn13822; gapfilling)
H2O [inside] + ATP [inside] + Fe [outside] <=> ADP [inside] + Phosphate [inside] + Fe [inside] + H+ [inside] (rxn13831; gapfilling)
H2O [inside] + ATP [inside] + N-Formyl-L-methionine [outside] <=> ADP [inside] + Phosphate [inside] + H+ [inside] + N-Formyl-L-methionine [inside] (rxn13832; gapfilling)
NADP [inside] + D-Glucose [outside] <=> NADPH [inside] + H+ [inside] + Gluconolactone [outside] (rxn13834; gapfilling)
H2O [inside] + Gluconolactone [outside] <=> H+ [inside] + GLCN [outside] (rxn13836; gapfilling)
H+ [outside] + Glutarate [outside] <=> H+ [inside] + Glutarate [inside] (rxn13837; gapfilling)
H2O [inside] + ATP [inside] + H+ [inside] + K+ [outside] <=> ADP [inside] + Phosphate [inside] + 2 H+ [outside] + K+ [inside] (rxn13842; gapfilling)
H2O [inside] + ATP [inside] + D-Mannose [outside] <=> ADP [inside] + Phosphate [inside] + H+ [inside] + D-Mannose [inside] (rxn13849; gapfilling)
H2O [inside] + ATP [inside] + D-Mannitol [outside] <=> ADP [inside] + Phosphate [inside] + H+ [inside] + D-Mannitol [inside] (rxn13853; gapfilling)
H+ [outside] + cis,cis-Muconate [outside] <=> H+ [inside] + cis,cis-Muconate [inside] (rxn13854; gapfilling)
H+ [outside] + 2-oxohexanedioic acid [outside] <=> H+ [inside] + 2-oxohexanedioic acid [inside] (rxn13865; gapfilling)
H2O [inside] + ATP [inside] + Peptide [outside] <=> ADP [inside] + Phosphate [inside] + H+ [inside] + Peptide [inside] (rxn13886; gapfilling)
H2O [inside] + ATP [inside] + Phosphonate [outside] <=> ADP [inside] + Phosphate [inside] + H+ [inside] + Phosphonate [inside] (rxn13892; gapfilling)
2-heptyl-3-hydroxy-4-quinolone [inside] <=> 2-heptyl-3-hydroxy-4-quinolone [outside] (rxn13924; gapfilling)
Ubiquinol-8 [inside] + Cytochrome-C-ox [inside] <=> 2 H+ [outside] + Ubiquinone-8 [inside] + Cytochrome-C-red [inside] (rxn14412; gapfilling)
Menaquinol 8 [inside] + Cytochrome-C-ox [inside] <=> 2 H+ [outside] + Menaquinone 8 [inside] + Cytochrome-C-red [inside] (rxn14414; gapfilling)
0.5 O2 [inside] + 4 H+ [inside] + 3 Cytochrome-C-red [inside] <=> H2O [inside] + 2 H+ [outside] + 3 Cytochrome-C-ox [inside] (rxn14415; gapfilling)
0.5 O2 [inside] + 6 H+ [inside] + Cytochrome-C-red [inside] <=> H2O [inside] + 4 H+ [outside] + Cytochrome-C-ox [inside] (rxn14416; gapfilling)
Ubiquinol-8 [inside] + Cytochrome-bd-ox [inside] <=> 2 H+ [outside] + Ubiquinone-8 [inside] + Cytochrome-bd-red [inside] (rxn14418; gapfilling)
0.5 O2 [inside] + 4 H+ [inside] + Cytochrome-bd-red [inside] <=> H2O [inside] + 2 H+ [outside] + Cytochrome-bd-ox [inside] (rxn14419; gapfilling)
Menaquinol 8 [inside] + Cytochrome-bd-ox [inside] <=> 2 H+ [outside] + Menaquinone 8 [inside] + Cytochrome-bd-red [inside] (rxn14420; gapfilling)
Ubiquinol-8 [inside] + Cytochrome-bo-ox [inside] <=> 2 H+ [outside] + Ubiquinone-8 [inside] + Cytochrome-bo-red [inside] (rxn14421; gapfilling)
0.5 O2 [inside] + 4 H+ [inside] + Cytochrome-bo-red [inside] <=> H2O [inside] + 2 H+ [outside] + Cytochrome-bo-ox [inside] (rxn14422; gapfilling)
Menaquinol 8 [inside] + Cytochrome-aa-ox [inside] <=> 2 H+ [outside] + Menaquinone 8 [inside] + Cytochrome-aa-red [inside] (rxn14423; gapfilling)
0.5 O2 [inside] + 4 H+ [inside] + Cytochrome-aa-red [inside] <=> H2O [inside] + 2 H+ [outside] + Cytochrome-aa-ox [inside] (rxn14424; gapfilling)
Ubiquinol-8 [inside] + Cytochrome-cbb-ox [inside] <=> 2 H+ [outside] + Ubiquinone-8 [inside] + Cytochrome-cbb-red [inside] (rxn14425; gapfilling)
0.5 O2 [inside] + 4 H+ [inside] + Cytochrome-cbb-red [inside] <=> H2O [inside] + 2 H+ [outside] + Cytochrome-cbb-ox [inside] (rxn14426; gapfilling)
3 H+ [outside] + Nitrate [inside] + Cytochrome-C-red [inside] <=> H2O [inside] + Nitrite [inside] + Cytochrome-C-ox [inside] (rxn14427; gapfilling)
2 S-Adenosyl-L-methionine [inside] + L-Cysteine [outside] + Dethiobiotin [inside] + Sulfurated-Sulfur-Acceptors [inside] <=> L-Alanine [outside] + 2 L-Methionine [inside] + BIOT [inside] + 2 5'-Deoxyadenosine [inside] + Unsulfurated-Sulfur-Acceptors [inside] (rxn17732; gapfilling)
H2O [inside] + ATP [inside] + Phospholipids [inside] <=> ADP [inside] + Phosphate [inside] + H+ [inside] + Phospholipids [outside] (rxn18188; gapfilling)
H2O [inside] + ATP [inside] + 1,2-(9Z,12Z,15Z-octadecatrienoyl)-sn-glycero-3-phosphocholine [inside] => ADP [inside] + Phosphate [inside] + H+ [inside] + 1,2-(9Z,12Z,15Z-octadecatrienoyl)-sn-glycero-3-phosphocholine [outside] (rxn18189; gapfilling)
H2O [inside] + ATP [inside] + 1,2-dihexadecanoyl-sn-glycero-3-phosphocholine [inside] => ADP [inside] + Phosphate [inside] + H+ [inside] + 1,2-dihexadecanoyl-sn-glycero-3-phosphocholine [outside] (rxn18190; gapfilling)
H2O [inside] + ATP [inside] + 1-Palmitoylglycerol 3-phosphate [inside] => ADP [inside] + Phosphate [inside] + H+ [inside] + 1-Palmitoylglycerol 3-phosphate [outside] (rxn18191; gapfilling)
H2O [inside] + ATP [inside] + 2,3-Bis-O-(geranylgeranyl)glycerol 1-phosphate [inside] => ADP [inside] + Phosphate [inside] + H+ [inside] + 2,3-Bis-O-(geranylgeranyl)glycerol 1-phosphate [outside] (rxn18192; gapfilling)
H2O [inside] + ATP [inside] + CDP-2,3-bis-O-(geranylgeranyl)-sn-glycerol [inside] => ADP [inside] + Phosphate [inside] + H+ [inside] + CDP-2,3-bis-O-(geranylgeranyl)-sn-glycerol [outside] (rxn18193; gapfilling)
H2O [inside] + ATP [inside] + AIP [inside] => ADP [inside] + Phosphate [inside] + H+ [inside] + AIP [outside] (rxn18194; gapfilling)
H2O [inside] + ATP [inside] + AI [inside] => ADP [inside] + Phosphate [inside] + H+ [inside] + AI [outside] (rxn18195; gapfilling)
H2O [inside] + ATP [inside] + C20-C25 archaetidylinositol [inside] => ADP [inside] + Phosphate [inside] + H+ [inside] + C20-C25 archaetidylinositol [outside] (rxn18196; gapfilling)
H2O [inside] + ATP [inside] + C25, C25 diether lipid [inside] => ADP [inside] + Phosphate [inside] + H+ [inside] + C25, C25 diether lipid [outside] (rxn18197; gapfilling)
H2O [inside] + ATP [inside] + 1-palmitoyl-2-vernoloyl-phosphatidylcholine [inside] => ADP [inside] + Phosphate [inside] + H+ [inside] + 1-palmitoyl-2-vernoloyl-phosphatidylcholine [outside] (rxn18198; gapfilling)
H2O [inside] + ATP [inside] + phosphatidylserine (dioctadecanoyl, n-C18:0) [inside] => ADP [inside] + Phosphate [inside] + H+ [inside] + phosphatidylserine (dioctadecanoyl, n-C18:0) [outside] (rxn18199; gapfilling)
H2O [inside] + ATP [inside] + 1,2-dipalmitoyl-phosphatidylserine [inside] => ADP [inside] + Phosphate [inside] + H+ [inside] + 1,2-dipalmitoyl-phosphatidylserine [outside] (rxn18200; gapfilling)
H2O [inside] + ATP [inside] + phosphatidylethanolamine (dioctadecanoyl, n-C18:0) [inside] => ADP [inside] + Phosphate [inside] + H+ [inside] + phosphatidylethanolamine (dioctadecanoyl, n-C18:0) [outside] (rxn18201; gapfilling)
H2O [inside] + ATP [inside] + 1,2-dipalmitoyl-phosphatidyl-ethanolamine [inside] => ADP [inside] + Phosphate [inside] + H+ [inside] + 1,2-dipalmitoyl-phosphatidyl-ethanolamine [outside] (rxn18202; gapfilling)
H2O [inside] + ATP [inside] + phosphatidylglycerophosphate (dioctadecanoyl, n-C18:0) [inside] => ADP [inside] + Phosphate [inside] + H+ [inside] + phosphatidylglycerophosphate (dioctadecanoyl, n-C18:0) [outside] (rxn18203; gapfilling)
H2O [inside] + ATP [inside] + 1,2-dipalmitoyl-phosphatidylglycerol-phosphate [inside] => ADP [inside] + Phosphate [inside] + H+ [inside] + 1,2-dipalmitoyl-phosphatidylglycerol-phosphate [outside] (rxn18204; gapfilling)
H2O [inside] + ATP [inside] + phosphatidylglycerol (dioctadecanoyl, n-C18:0) [inside] => ADP [inside] + Phosphate [inside] + H+ [inside] + phosphatidylglycerol (dioctadecanoyl, n-C18:0) [outside] (rxn18205; gapfilling)
H2O [inside] + ATP [inside] + 1-(9Z,12Z-octadecadienoyl)-sn-glycero-3-phosphocholine [inside] => ADP [inside] + Phosphate [inside] + H+ [inside] + 1-(9Z,12Z-octadecadienoyl)-sn-glycero-3-phosphocholine [outside] (rxn18206; gapfilling)
H2O [inside] + ATP [inside] + 1,2-(9Z-octadecenoyl)-sn-glycero-3-phosphocholine [inside] => ADP [inside] + Phosphate [inside] + H+ [inside] + 1,2-(9Z-octadecenoyl)-sn-glycero-3-phosphocholine [outside] (rxn18207; gapfilling)
H2O [inside] + ATP [inside] + 1,2-(9Z,12Z-octadecadienoyl)-sn-glycero-3-phosphocholine [inside] => ADP [inside] + Phosphate [inside] + H+ [inside] + 1,2-(9Z,12Z-octadecadienoyl)-sn-glycero-3-phosphocholine [outside] (rxn18208; gapfilling)
H2O [inside] + ATP [inside] + 1-18:1-2-16:0-phosphatidylglycerol [inside] => ADP [inside] + Phosphate [inside] + H+ [inside] + 1-18:1-2-16:0-phosphatidylglycerol [outside] (rxn18209; gapfilling)
H2O [inside] + ATP [inside] + 1-(9Z-octadecenoyl)-2-(3E-hexadecenoyl)-sn-glycero-3-phospho-(1'-sn-glycerol) [inside] => ADP [inside] + Phosphate [inside] + H+ [inside] + 1-(9Z-octadecenoyl)-2-(3E-hexadecenoyl)-sn-glycero-3-phospho-(1'-sn-glycerol) [outside] (rxn18210; gapfilling)
H2O [inside] + ATP [inside] + 1-(9Z,12Z-octadecadienoyl)-2-(3E-hexadecenoyl)-sn-glycero-3-phospho-(1'-sn-glycerol) [inside] => ADP [inside] + Phosphate [inside] + H+ [inside] + 1-(9Z,12Z-octadecadienoyl)-2-(3E-hexadecenoyl)-sn-glycero-3-phospho-(1'-sn-glycerol) [outside] (rxn18211; gapfilling)
H2O [inside] + ATP [inside] + 1-(9Z,12Z,15Z-octadecatrienoyl)-2-(3E-hexadecenoyl)-sn-glycero-3-phospho-(1'-sn-glycerol) [inside] => ADP [inside] + Phosphate [inside] + H+ [inside] + 1-(9Z,12Z,15Z-octadecatrienoyl)-2-(3E-hexadecenoyl)-sn-glycero-3-phospho-(1'-sn-glycerol) [outside] (rxn18212; gapfilling)
H2O [inside] + ATP [inside] + 1-(9Z,12Z-octadecadienoyl)-2-hexadecanoyl-sn-glycero-3-phospho-(1'-sn-glycerol) [inside] => ADP [inside] + Phosphate [inside] + H+ [inside] + 1-(9Z,12Z-octadecadienoyl)-2-hexadecanoyl-sn-glycero-3-phospho-(1'-sn-glycerol) [outside] (rxn18213; gapfilling)
H2O [inside] + ATP [inside] + 1-(9Z,12Z,15Z-octadecatrienoyl)-2-hexadecanoyl-sn-glycero-3-phospho-(1'-sn-glycerol) [inside] => ADP [inside] + Phosphate [inside] + H+ [inside] + 1-(9Z,12Z,15Z-octadecatrienoyl)-2-hexadecanoyl-sn-glycero-3-phospho-(1'-sn-glycerol) [outside] (rxn18214; gapfilling)
H2O [inside] + ATP [inside] + 1-18:2-2-18:1-phosphatidylcholine [inside] => ADP [inside] + Phosphate [inside] + H+ [inside] + 1-18:2-2-18:1-phosphatidylcholine [outside] (rxn18215; gapfilling)
H2O [inside] + ATP [inside] + 1-18:3-2-18:1-phosphatidylcholine [inside] => ADP [inside] + Phosphate [inside] + H+ [inside] + 1-18:3-2-18:1-phosphatidylcholine [outside] (rxn18216; gapfilling)
H2O [inside] + ATP [inside] + 1-18:3-2-18:2-phosphatidylcholine [inside] => ADP [inside] + Phosphate [inside] + H+ [inside] + 1-18:3-2-18:2-phosphatidylcholine [outside] (rxn18217; gapfilling)
H2O [inside] + ATP [inside] + 1-(9Z-octadecenoyl)-2-(9Z,12Z-octadecadienoyl)-sn-glycero-3-phosphocholine [inside] => ADP [inside] + Phosphate [inside] + H+ [inside] + 1-(9Z-octadecenoyl)-2-(9Z,12Z-octadecadienoyl)-sn-glycero-3-phosphocholine [outside] (rxn18218; gapfilling)
H2O [inside] + ATP [inside] + 1-(9Z-octadecenoyl)-2-(9Z,12Z,15Z-octadecatrienoyl)-sn-glycero-3-phosphocholine [inside] => ADP [inside] + Phosphate [inside] + H+ [inside] + 1-(9Z-octadecenoyl)-2-(9Z,12Z,15Z-octadecatrienoyl)-sn-glycero-3-phosphocholine [outside] (rxn18219; gapfilling)
H2O [inside] + ATP [inside] + 1-(9Z,12Z-octadecadienoyl)-2-(9Z,12Z,15Z-octadecatrienoyl)-sn-glycero-3-phosphocholine [inside] => ADP [inside] + Phosphate [inside] + H+ [inside] + 1-(9Z,12Z-octadecadienoyl)-2-(9Z,12Z,15Z-octadecatrienoyl)-sn-glycero-3-phosphocholine [outside] (rxn18220; gapfilling)
H2O [inside] + ATP [inside] + 1-Hexadecanoyl-2-(9Z-octadecenoyl)-sn-glycero-3-phosphocholine [inside] => ADP [inside] + Phosphate [inside] + H+ [inside] + 1-Hexadecanoyl-2-(9Z-octadecenoyl)-sn-glycero-3-phosphocholine [outside] (rxn18221; gapfilling)
H2O [inside] + ATP [inside] + 1-16:0-2-18:2-phosphatidylcholine [inside] => ADP [inside] + Phosphate [inside] + H+ [inside] + 1-16:0-2-18:2-phosphatidylcholine [outside] (rxn18222; gapfilling)
H2O [inside] + ATP [inside] + 1-16:0-2-18:3-phosphatidylcholine [inside] => ADP [inside] + Phosphate [inside] + H+ [inside] + 1-16:0-2-18:3-phosphatidylcholine [outside] (rxn18223; gapfilling)
H2O [inside] + ATP [inside] + 1,2-dihexadecanoyl-sn-glycero-3-phospho-(1'-sn-glycerol) [inside] => ADP [inside] + Phosphate [inside] + H+ [inside] + 1,2-dihexadecanoyl-sn-glycero-3-phospho-(1'-sn-glycerol) [outside] (rxn18224; gapfilling)
H2O [inside] + ATP [inside] + 1-16:0-2-trans-16:1-phosphatidylglycerol [inside] => ADP [inside] + Phosphate [inside] + H+ [inside] + 1-16:0-2-trans-16:1-phosphatidylglycerol [outside] (rxn18225; gapfilling)
H2O [inside] + ATP [inside] + 1-18:0-2-16:0-phosphatidylglycerol [inside] => ADP [inside] + Phosphate [inside] + H+ [inside] + 1-18:0-2-16:0-phosphatidylglycerol [outside] (rxn18226; gapfilling)
H2O [inside] + ATP [inside] + 1-18:0-2-trans-16:1-phosphatidylglycerol [inside] => ADP [inside] + Phosphate [inside] + H+ [inside] + 1-18:0-2-trans-16:1-phosphatidylglycerol [outside] (rxn18227; gapfilling)
H2O [inside] + ATP [inside] + 1-(9Z-octadecenoyl)-2-hexadecanoyl-sn-glycero-3-phosphate [inside] => ADP [inside] + Phosphate [inside] + H+ [inside] + 1-(9Z-octadecenoyl)-2-hexadecanoyl-sn-glycero-3-phosphate [outside] (rxn18228; gapfilling)
H2O [inside] + ATP [inside] + 1-16:0-2-18:2-phosphatidate [inside] => ADP [inside] + Phosphate [inside] + H+ [inside] + 1-16:0-2-18:2-phosphatidate [outside] (rxn18229; gapfilling)
H2O [inside] + ATP [inside] + 1-(9Z,12Z,15Z-octadecatrienoyl)-2-(7Z, 10Z, 13Z-hexadecatrienoyl)-sn-glycero-3-phosphate [inside] => ADP [inside] + Phosphate [inside] + H+ [inside] + 1-(9Z,12Z,15Z-octadecatrienoyl)-2-(7Z, 10Z, 13Z-hexadecatrienoyl)-sn-glycero-3-phosphate [outside] (rxn18230; gapfilling)
H2O [inside] + ATP [inside] + 1-18:0-2-18:2-phosphatidate [inside] => ADP [inside] + Phosphate [inside] + H+ [inside] + 1-18:0-2-18:2-phosphatidate [outside] (rxn18231; gapfilling)
H2O [inside] + ATP [inside] + 1,2-(9Z-octadecenoyl)-sn-glycero-3-phosphate [inside] => ADP [inside] + Phosphate [inside] + H+ [inside] + 1,2-(9Z-octadecenoyl)-sn-glycero-3-phosphate [outside] (rxn18232; gapfilling)
H2O [inside] + ATP [inside] + 1-18:0-2-18:3-phosphatidate [inside] => ADP [inside] + Phosphate [inside] + H+ [inside] + 1-18:0-2-18:3-phosphatidate [outside] (rxn18233; gapfilling)
H2O [inside] + ATP [inside] + 1-(9Z-octadecenoyl)-2-(9Z, 12Z-octadecadienoyl)-sn-glycero-3-phosphate [inside] => ADP [inside] + Phosphate [inside] + H+ [inside] + 1-(9Z-octadecenoyl)-2-(9Z, 12Z-octadecadienoyl)-sn-glycero-3-phosphate [outside] (rxn18234; gapfilling)
H2O [inside] + ATP [inside] + 1,2-(9Z, 12Z-octadecadienoyl)-sn-glycero-3-phosphate [inside] => ADP [inside] + Phosphate [inside] + H+ [inside] + 1,2-(9Z, 12Z-octadecadienoyl)-sn-glycero-3-phosphate [outside] (rxn18235; gapfilling)
H2O [inside] + ATP [inside] + 1-(9Z-octadecenoyl)-2-(9Z,12Z,15Z-octadecatrienoyl)-sn-glycero-3-phosphate [inside] => ADP [inside] + Phosphate [inside] + H+ [inside] + 1-(9Z-octadecenoyl)-2-(9Z,12Z,15Z-octadecatrienoyl)-sn-glycero-3-phosphate [outside] (rxn18236; gapfilling)
H2O [inside] + ATP [inside] + 1-(9Z,12Z-octadecadienoyl)-2-(9Z,12Z,15Z-octadecatrienoyl)-sn-glycero-3-phosphate [inside] => ADP [inside] + Phosphate [inside] + H+ [inside] + 1-(9Z,12Z-octadecadienoyl)-2-(9Z,12Z,15Z-octadecatrienoyl)-sn-glycero-3-phosphate [outside] (rxn18237; gapfilling)
H2O [inside] + ATP [inside] + 1,2-(9Z, 12Z,15Z-octadecatrienoyl)-sn-glycero-3-phosphate [inside] => ADP [inside] + Phosphate [inside] + H+ [inside] + 1,2-(9Z, 12Z,15Z-octadecatrienoyl)-sn-glycero-3-phosphate [outside] (rxn18238; gapfilling)
H2O [inside] + ATP [inside] + 1-(9Z-hexadecenoyl)-2-(9Z,12Z,15Z-octadecatrienoyl)-sn-glycero-3-phosphocholine [inside] => ADP [inside] + Phosphate [inside] + H+ [inside] + 1-(9Z-hexadecenoyl)-2-(9Z,12Z,15Z-octadecatrienoyl)-sn-glycero-3-phosphocholine [outside] (rxn18239; gapfilling)
H2O [inside] + ATP [inside] + 1-18:0-2-18:1-phosphatidylcholine [inside] => ADP [inside] + Phosphate [inside] + H+ [inside] + 1-18:0-2-18:1-phosphatidylcholine [outside] (rxn18240; gapfilling)
H2O [inside] + ATP [inside] + 1-18:0-2-18:2-phosphatidylcholine [inside] => ADP [inside] + Phosphate [inside] + H+ [inside] + 1-18:0-2-18:2-phosphatidylcholine [outside] (rxn18241; gapfilling)
H2O [inside] + ATP [inside] + 1-18:0-2-18:3-phosphatidylcholine [inside] => ADP [inside] + Phosphate [inside] + H+ [inside] + 1-18:0-2-18:3-phosphatidylcholine [outside] (rxn18242; gapfilling)
H2O [inside] + ATP [inside] + 1-Hexadecanoyl-2-(9Z-octadecenoyl)-sn-glycero-3-phosphoethanolamine [inside] => ADP [inside] + Phosphate [inside] + H+ [inside] + 1-Hexadecanoyl-2-(9Z-octadecenoyl)-sn-glycero-3-phosphoethanolamine [outside] (rxn18243; gapfilling)
H2O [inside] + ATP [inside] + 1-16:0-2-18:2-phosphatidylethanolamine [inside] => ADP [inside] + Phosphate [inside] + H+ [inside] + 1-16:0-2-18:2-phosphatidylethanolamine [outside] (rxn18244; gapfilling)
H2O [inside] + ATP [inside] + 1-16:0-2-18:3-phosphatidylethanolamine [inside] => ADP [inside] + Phosphate [inside] + H+ [inside] + 1-16:0-2-18:3-phosphatidylethanolamine [outside] (rxn18245; gapfilling)
H2O [inside] + ATP [inside] + 1-(9Z-hexadecenoyl)-2-(9Z,12Z-octadecadienoyl)-sn-glycero-3-phosphoethanolamine [inside] => ADP [inside] + Phosphate [inside] + H+ [inside] + 1-(9Z-hexadecenoyl)-2-(9Z,12Z-octadecadienoyl)-sn-glycero-3-phosphoethanolamine [outside] (rxn18246; gapfilling)
H2O [inside] + ATP [inside] + 1-(9Z-hexadecenoyl)-2-(9Z,12Z,15Z-octadecatrienoyl)-sn-glycero-3-phosphoethanolamine [inside] => ADP [inside] + Phosphate [inside] + H+ [inside] + 1-(9Z-hexadecenoyl)-2-(9Z,12Z,15Z-octadecatrienoyl)-sn-glycero-3-phosphoethanolamine [outside] (rxn18247; gapfilling)
H2O [inside] + ATP [inside] + 1-18:0-2-18:1-phosphatidylethanolamine [inside] => ADP [inside] + Phosphate [inside] + H+ [inside] + 1-18:0-2-18:1-phosphatidylethanolamine [outside] (rxn18248; gapfilling)
H2O [inside] + ATP [inside] + 1-18:0-2-18:2-phosphatidylethanolamine [inside] => ADP [inside] + Phosphate [inside] + H+ [inside] + 1-18:0-2-18:2-phosphatidylethanolamine [outside] (rxn18249; gapfilling)
H2O [inside] + ATP [inside] + 1,2-(9Z-octadecenoyl)-sn-glycero-3-phosphoethanolamine [inside] => ADP [inside] + Phosphate [inside] + H+ [inside] + 1,2-(9Z-octadecenoyl)-sn-glycero-3-phosphoethanolamine [outside] (rxn18250; gapfilling)
H2O [inside] + ATP [inside] + 1-18:0-2-18:3-phosphatidylethanolamine [inside] => ADP [inside] + Phosphate [inside] + H+ [inside] + 1-18:0-2-18:3-phosphatidylethanolamine [outside] (rxn18251; gapfilling)
H2O [inside] + ATP [inside] + 1-(9Z-octadecenoyl)-2-(9Z,12Z-octadecadienoyl)-sn-glycero-3-phosphoethanolamine [inside] => ADP [inside] + Phosphate [inside] + H+ [inside] + 1-(9Z-octadecenoyl)-2-(9Z,12Z-octadecadienoyl)-sn-glycero-3-phosphoethanolamine [outside] (rxn18252; gapfilling)
H2O [inside] + ATP [inside] + 1,2-(9Z,12Z-octadecadienoyl)-sn-glycero-3-phosphoethanolamine [inside] => ADP [inside] + Phosphate [inside] + H+ [inside] + 1,2-(9Z,12Z-octadecadienoyl)-sn-glycero-3-phosphoethanolamine [outside] (rxn18253; gapfilling)
H2O [inside] + ATP [inside] + 1-(9Z-octadecenoyl)-2-(9Z,12Z,15Z-octadecatrienoyl)-sn-glycero-3-phosphoethanolamine [inside] => ADP [inside] + Phosphate [inside] + H+ [inside] + 1-(9Z-octadecenoyl)-2-(9Z,12Z,15Z-octadecatrienoyl)-sn-glycero-3-phosphoethanolamine [outside] (rxn18254; gapfilling)
H2O [inside] + ATP [inside] + 1-(9Z,12Z-octadecadienoyl)-2-(9Z,12Z,15Z-octadecatrienoyl)-sn-glycero-3-phosphoethanolamine [inside] => ADP [inside] + Phosphate [inside] + H+ [inside] + 1-(9Z,12Z-octadecadienoyl)-2-(9Z,12Z,15Z-octadecatrienoyl)-sn-glycero-3-phosphoethanolamine [outside] (rxn18255; gapfilling)